An enzyme

## Reaction
  sphinganine 1-phosphate = phosphoethanolamine + palmitaldehyde

## Reactions in KEGG
  Sphingosine 1-phosphate <=> Ethanolamine phosphate + Hexadecenal (R06516)
  Sphinganine 1-phosphate <=> Ethanolamine phosphate + Hexadecanal (R02464)

## Substrates
  sphinganine 1-phosphate

## Products
  phosphoethanolamine; palmitaldehyde

## Pathways
  Sphingolipid metabolism (map00600)
  Metabolic pathways (map01100)

Name of this enzyme: sphinganine-1-phosphate aldolase
EC 4.1.2.27
Class: Lyases > Carbon-carbon lyases > Aldehyde-lyases
Systematic name: sphinganine-1-phosphate palmitaldehyde-lyase (phosphoethanolamine-forming)
Also called: dihydrosphingosine 1-phosphate aldolase; sphinganine-1-phosphate alkanal-lyase; sphinganine-1-phosphate lyase; sphinganine-1-phosphate palmitaldehyde-lyase

## Comment
  A pyridoxal-phosphate protein.

## Orthologs
  sphinganine-1-phosphate aldolase (SGPL1, DPL1, K01634): human SGPL1; budding yeast DPL1; Arabidopsis DPL1

## History
  EC 4.1.2.27 created 1972

## References
  Stoffel W et al. Distribution and properties of dihydrosphingosine-1-phosphate aldolase (sphinganine-1-phosphate alkanal-lyase). Hoppe Seylers Z Physiol Chem 350:1233-41 (1969) PMID:5389296
